The molecular basis of targeting PFKFB3 as a therapeutic strategy against cancer
The molecular basis of targeting PFKFB3 as a therapeutic strategy against cancer. Luo Lu, et al. Oncotarget. 2017 Sep 5;8(37):62793-62802. PMC5617549, F3

Starvation causes activation of autophagy and MAPK14 phosphorylation. Active MAPK14 upregulates SLC2A3 expression through HIF1A stabilization and increases glucose uptake. In addition, MAPK14 induces a proteasome-dependent degradation of PFKFB3, which results in an increase of PPP at the expense of glycolysis. PPP enhancements fuels NADPH production, leading to reduced ROS levels and autophagy. Abbreviations: mitogen-activated protein kinase 14(MAPK14), Solute Carrier Family 2 (Facilitated Glucose Transporter), Member 3(SLC2A3), hypoxia-inducible factor (HIF), pentose phosphate pathway (PPP), reduced form of Nicotinamide adenine dinucleotide phosphate (NADPH), reactive oxygen species (ROS).

Possible Homo sapiens genes, matched automatically to the figure's text: MAPK14, PFKFB3, HIF1A, SLC2A3
Possible Mus musculus genes, matched automatically to the figure's text: Mapk14, Pfkfb3, Hif1a, Slc2a3
